MNXR205829: reaction in the MetaNetX namespace

Reaction: isochenodeoxycholate (MNXM57865) [side 1] = isochenodeoxycholate (MNXM57865) [side 2]
Mass and charge balanced. Transport between compartments.
Compounds:
- isochenodeoxycholate (MNXM57865; chebi:87730), C24H39O4, charge -1, SMILES C[C@H](CCC(=O)[O-])[C@H]1CC[C@H]2[C@@H]3[C@H](O)C[C@@H]4C[C@@H](O)CC[C@]4(C)[C@H]3CC[C@]12C

The same reaction in each source database:
- VMH ICDCHOLtex: Isochenodeoxycholate [extracellular] => Isochenodeoxycholate [periplasm]
